MNXR123313: Physarum polycephalum ribonuclease

Reaction: 2 an mRNA fragment = YhaV endonuclease degradation substrate mRNA + H2O
Not balanced or not checked.
Compounds:
- an mRNA fragment (MNXM19465; metacycM:mRNA-Fragments)
- YhaV endonuclease degradation substrate mRNA (MNXM22473; metacycM:YHAV-DEGRADATION-SUBSTRATE-MRNA)
- H2O (WATER; mnx:WATER), H2O, charge 0, SMILES [H]O[H]
EC numbers: 3.1.26.1 (Physarum polycephalum ribonuclease)

The same reaction in each source database:
- MetaCyc RXN0-6528: YhaV endonuclease degradation substrate mRNA + H2O => 2 an mRNA fragment
- ModelSEED rxn45248: H2O + YHAV-DEGRADATION-SUBSTRATE-MRNA = 2 mRNA-Fragments
